Pathway: adenosylcobalamin biosynthesis
Organism: Burkholderia multivorans (strain ATCC 17616 / 249)

Class: Cofactor biosynthesis

Sub-pathway: cob(II)yrinate a,c-diamide from sirohydrochlorin (anaerobic route)
Step 6 of 10: Cobalt-precorrin-5B C(1)-methyltransferase, gene cbiD (Bmul_1566), UniProt A9AHY0, EC 2.1.1.195
  Co-precorrin-5B + S-adenosyl-L-methionine = Co-precorrin-6A + S-adenosyl-L-homocysteine [RHEA:26285]
  Evidence for the pathway: by sequence model
